Pathway: CMP-3-deoxy-D-manno-octulosonate biosynthesis
Organism: Photorhabdus laumondii subsp. laumondii (strain DSM 15139 / CIP 105565 / TT01) (Photorhabdus luminescens subsp. laumondii)

Class: Nucleotide-sugar biosynthesis

Sub-pathway: CMP-3-deoxy-D-manno-octulosonate from 3-deoxy-D-manno-octulosonate and CTP
Step 1 of 1: 3-deoxy-manno-octulosonate cytidylyltransferase, gene kdsB (plu1634), UniProt Q7N6C2, EC 2.7.7.38
  3-deoxy-alpha-D-manno-oct-2-ulosonate + CTP = CMP-3-deoxy-beta-D-manno-octulosonate + diphosphate [RHEA:23448]
  Location: Cytoplasm
  Function: Activates KDO (a required 8-carbon sugar) for incorporation into bacterial lipopolysaccharide in Gram-negative bacteria.
  Evidence for the pathway: by sequence model
